GAA1 (SGD:S000004078)
GO-CAM causal activity model. Organism: Saccharomyces cerevisiae S288C.

Annotated activities:
- GAA1 has no recorded molecular function [no data found: GO_REF:0000015]
- GAA1 acts in attachment of GPI anchor to protein [mutant phenotype: PMID 11598210]
Other statements:
- GAA1 (located in endoplasmic reticulum) [high throughput direct assay: PMID 26928762]
- GAA1 (part of GPI-anchor transamidase complex) [direct assay: PMID 11598210]